Inhibition, cytochrome oxidase leads to Increase, Cell death
Key event relationship 3503, AOP-Wiki
Upstream event: Inhibition, cytochrome oxidase
Downstream event: Increase, Cell death

Taxa (evidence): rodents (high), human (high)
Life stages: All life stages (high)
Sex: Unspecific (high)

Part of:
- Cytochrome oxidase inhibition leading to increased nasal lesions (AOP 368)
- Inhibition, cytochrome oxidase leads to Increased, pulmonary edema (AOP 573)
- Inhibition, cytochrome oxidase leads to Loss of olfactory function (AOP 574)

Description:
Cytochrome oxidase is an enzyme involved in the electron transport chain in generating adenosine triphosphate (ATP) in mitochondria as complex IV (Ricci et al. 2003; Kann and Kovacs 2007). Inhibition of cytochrome oxidase leads to loss of mitochondrial energy production resulting in cell death (Ricci et al. 2003; Liang et al. 2006).

Evidence collection:
This Key Event Relationship was developed as part of an Environmental Protection Agency effort to represent putative AOPs from peer-reviewed literature which were heretofore unrepresented in the AOP-Wiki. Goyak and Lewis (2021) focused on identifying Adverse Outcome Pathways that linked hydrogen sulfide exposure to adverse outcomes by using a comparative weight of evidence assessment from selected advisory agency reviews, and provided initial network analysis.
Cited empirical studies are focused on inhibition of cytochrome oxidase and resulting increased cell death in mammals, in support of development of AOP 368 for Goyak and Lewis (2021) content.
Authors of KER 3503 did a further evaluation of published peer-reviewed literature to provide additional evidence in support of the key event relationship.

Biological plausibility:
Inhibition of cytochrome oxidase and resulting increased cell death have been investigated via addition of toxicants to reduce cytochrome oxidase activity and examine cell death rates in laboratory mammals and human cell lines. Evidence from enzyme assays and histological studies show a consistent response in inhibition of cytochrome oxidase leading to increased cell death.

Empirical evidence:
Species | Duration | Dose | Inhibition cytochrome oxidase? | Increase cell death? | Summary | Citation
Laboratory rats (Rattus norvegicus) | 5 days | Neurons from rat visual cortex exposed to 10 uM, 100 uM, 300 uM, 1mM, 10 mM, 100 mM potassium cyanide. | yes | yes | Rat neurons exposed to all concentrations of potassium cyanide for 5 days had statistically significant inhibited cytochrome oxidase activity versus control, leading to increased cell death from 300 uM to 100 mM, with 83.6 percent cell death at 300 uM; effect moderated by preexposure to LED. | Wong-Riley et al. (2005)
Human (Homo sapiens) | 24 hours | Human neuroblastoma cells exposed to beta-amyloid from adenovirus exposure. | yes | yes | Human neuroblastoma SH-SY5Y cells exposed to beta-amyloid from adenovirus exposure had statistically significant inhibited cytochrome oxidase activity versus control, leading to statistically significant increased cell death; effect moderated by heat shock proteins. | Veereshwarayya et al. (2006)
Laboratory mice (Mus musculus) | 7 days | 765 ppm hydrogen sulfate for 40 minutes on first day, 15 minutes on subsequent days | yes | yes | Male and female mice had statistically significant inhibited cytochrome oxidase activity versus control in all brain regions on days 1, 3, 7, leading to statistically significant cell death in brains on day 7. | Anantharam et al. (2017)

Taxonomic applicability:
Life Stage: Applies to all life stages.
Sex: Applies to both males and females.
Taxonomic: Primarily studied in humans and laboratory rodents. Plausible for all eukaryotes.

References:
Anantharam, P., Whitley, E.M., Mahama, B., Kim, D.S., Imerman, P.M., Shao, D., Langley, M.R., Kanthasamy, A., Rumbeiha, W.K. 2017. Characterizing a mouse model for evaluation of countermeasures against hydrogen sulfide-induced neurotoxicity and neurological sequelae. Annals of the New York Academy of Sciences 1400(1): 46-64.
Goyak, K.O. and Lewis, R.J. 2021. Application of adverse outcome pathway networks to integrate mechanistic data informing the choice of a point of departure for hydrogen sulfide exposure limits. Critical Reviews in Toxicology 51(3): 193-208.
Kann, O. and Kovacs R. 2007. Mitochondria and neuronal activity. American Journal of Physiology - Cell Physiology 292(2): C641–C657.
Liang, H.L., Whelan, H.T., Eells, J.T., Meng, H., Buchmann, E., Lerch-Gaggl, A., and Wong-Riley, M. 2006. Photobiomodulation partially rescues visual cortical neurons from cyanide-induced apoptosis. Neuroscience. 139(2): 639–649.
Ricci, J.E., Waterhouse, N., Green, D.R. 2003. Mitochondrial functions during cell death, a complex (I-V) dilemma. Cell Death and Differentiation 10(5): 488–492.
Veereshwarayya, V., Kumar, P., Rosen, K.M., Mestril, R., and Querfurth, H.W. 2006. Differential effects of mitochondrial heat shock protein 60 and related molecular chaperones to prevent intracellular beta-amyloid-induced inhibition of complex IV and limit apoptosis. Journal of Biological Chemistry 281(40): 29468–29478.
Wong-Riley, M.T., Liang, H.L., Eells J.T., Chance, B., Henry, M.M., Buchmann, E., Kane, M., and Whelan, H.T. 2005. Photobiomodulation directly benefits primary neurons functionally inactivated by toxins: role of cytochrome c oxidase. Journal of Biological Chemistry 280(6): 4761-4771.